Mir184 (MGI:MGI:2676848)
Organism: Mus musculus
Type: Gene Ontology causal activity model

Annotated activities:
- Mir184 acts causally upstream of or within cellular response to lipopolysaccharide [direct assay: PMID 21247879]
- Mir184 acts causally upstream of or within regulation of gene expression [direct assay: PMID 18203756]
- Mir184 acts causally upstream of or within positive regulation of gene expression [sequence orthology: PMID 22367714]
- Mir184 acts causally upstream of or within male sex differentiation [expression pattern: PMID 23946534]